Activated NTRK2 signals through RAS

Organism: Homo sapiens
Source: Reactome R-HSA-9026519; GO: positive regulation of Ras protein signal transduction (GO:0046579)

Activation of the neurotrophin receptor NTRK2 (TRKB) by BDNF or NTF4 triggers downstream RAS signaling. The best studied mechanism for activation of RAS signaling downstream of NTRK2 is through SHC1-mediated recruitment of the GRB2:SOS1 complex, triggering SOS1-mediated guanine nucleotide exchange on RAS and formation of active RAS:GTP complexes (Minichiello et al. 1998, McCarthy and Feinstein 1999, Yuen and Mobley 1999).
Evidence (PubMed): 10486198, 9728915, 10533983

Parent pathway: Signaling by NTRK2 (TRKB)

Steps in order:

1. p-Y516 of p-5Y-NTRK2 recruits SHC1
Equation: SHC1 p46,p52 [cytosol] + BDNF,NTF4:p-5Y-NTRK2 [plasma membrane] -> BDNF,NTF4:p-5Y-NTRK2:SHC1-2,SHC1-3 [plasma membrane]
Autophosphorylated tyrosine Y516 of NTRK2 (corresponds to Y515 of the full-length mouse Ntrk2 and Y484 of the mature rat Ntrk2) is a docking site for SHC1 isoforms p52 (SHC1-2) and p46 (SHC1-3), which function as activators of RAS signaling (Minichiello et al. 1998, McCarthy and Feinstein 1998, McCarthy and Feinstein 1999). SHC1 is recruited to Y516 of NTRK2 in response to BDNF stimulation (Minichiello et al. 1998, McCarthy and Feinstein 1999, Yuen and Mobley 1999) and NTF4 stimulation (Minichiello et al. 1998, Yuen and Mobley 1999). Recruitment of SHC1 to NTRK2 in response to stimulation by NTF3 has not been examined.
Where:
  SHC1 p46,p52 = any of SHC1-3, SHC1-2
  BDNF,NTF4:p-5Y-NTRK2 = any of BDNF:p-5Y-NTRK2 homodimer, NT-4:p-5Y-TRKB homodimer
  BDNF:p-5Y-NTRK2 homodimer = complex of p-5Y-NTRK2, BDNF:p-5Y-TRKB
  p-5Y-NTRK2: with O4'-phospho-L-tyrosine at 516, O4'-phospho-L-tyrosine at 702, O4'-phospho-L-tyrosine at 706, O4'-phospho-L-tyrosine at 707, O4'-phospho-L-tyrosine at 817
  BDNF:p-5Y-TRKB = complex of p-5Y-NTRK2, BDNF homodimer
  BDNF homodimer = complex of 2 BDNF
  NT-4:p-5Y-TRKB homodimer = complex of NT-4:p-5Y-TRKB, p-5Y-NTRK2
  NT-4:p-5Y-TRKB = complex of NTF4 homodimer, p-5Y-NTRK2
  NTF4 homodimer = complex of 2 NTF4
  BDNF,NTF4:p-5Y-NTRK2:SHC1-2,SHC1-3 = complex of SHC1 p46,p52, BDNF,NTF4:p-5Y-NTRK2
Evidence (PubMed): 9582017, 10486198, 9728915, 10533983
Follows, from another pathway: BDNF-bound NTRK2 dimers trans-autophosphorylate (in BDNF activates NTRK2 (TRKB) signaling); NTF4-bound NTRK2 dimers trans-autophosphorylate (in NTF4 activates NTRK2 (TRKB) signaling)
Next: step 2

2. NTRK2 phosphorylates SHC1
Equation: BDNF,NTF4:p-5Y-NTRK2:SHC1-2,SHC1-3 [plasma membrane] + ATP [cytosol] -> ADP [cytosol] + BDNF,NTF4:p-5Y-NTRK2:p-Y317-SHC1-2,(p-Y272-SHC1-3) [plasma membrane]
Catalyst: BDNF,NTF4:p-5Y-NTRK2:SHC1-2,SHC1-3 [plasma membrane], protein tyrosine kinase activity (active unit: BDNF,NTF4:p-5Y-NTRK2) (EC 2.7.10.2)
Activated NTRK2 (TRKB) phosphorylates SHC1-2 (SHC1 p52) isoform at tyrosine residue Y317. This tyrosine residue corresponds to Y272 of SHC1-3 (SHC1 p46) isoform (Chan et al. 2011).
Where:
  BDNF,NTF4:p-5Y-NTRK2:p-Y317-SHC1-2,(p-Y272-SHC1-3) = complex of p-Y317-SHC1-2,(p-Y272-SHC1-3), BDNF,NTF4:p-5Y-NTRK2
  p-Y317-SHC1-2,(p-Y272-SHC1-3) = any of p-Y317-SHC1-2, p-Y272-SHC1-3
  p-Y317-SHC1-2: with O4'-phospho-L-tyrosine at 317
  p-Y272-SHC1-3: with O4'-phospho-L-tyrosine at 272
Evidence (PubMed): 21615729
Next: step 3, step 4

3. SHC1 bound to activated NTRK2 recruits GRB2:SOS1
Equation: GRB2-1:SOS1 [cytosol] + BDNF,NTF4:p-5Y-NTRK2:p-Y317-SHC1-2,(p-Y272-SHC1-3) [plasma membrane] -> BDNF,NTF4:p-5Y-NTRK2:p-Y317-SHC1-2,(p-Y272-SHC1-3):GRB2-1:SOS1 [plasma membrane]
NTRK2 (TRKB)-mediated activation of RAS signaling downstream of SHC1 recruitment is dependent on binding of the GRB2:SOS1 complex to tyrosine phosphorylated SHC1 (Chan et al. 2011).
Where:
  GRB2-1:SOS1 = complex of GRB2-1, SOS1
  BDNF,NTF4:p-5Y-NTRK2:p-Y317-SHC1-2,(p-Y272-SHC1-3):GRB2-1:SOS1 = complex of GRB2-1:SOS1, BDNF,NTF4:p-5Y-NTRK2:p-Y317-SHC1-2,(p-Y272-SHC1-3)
Evidence (PubMed): 21615729
Next: step 4

4. NTRK2 activates RAS signaling through SHC1
Equation: p21 RAS:GDP [plasma membrane] + GTP [cytosol] -> GDP [cytosol] + p21 RAS:GTP [plasma membrane]
Catalyst: BDNF,NTF4:p-5Y-NTRK2:p-Y317-SHC1-2,(p-Y272-SHC1-3):GRB2-1:SOS1 [plasma membrane], guanyl-nucleotide exchange factor activity (active unit: SOS1)
SHC1-mediated recruitment of GRB2:SOS1 to the activated NTRK2 (TRKB) receptor leads to activation of RAS signaling and downstream phosphorylation of ERK1 (MAPK3) and ERK2 (MAPK1) (Chan et al. 2001). SOS1 functions as a guanine-nucleotide exchange factor for RAS proteins, catalyzing exchange of GDP for GTP, resulting in formation of the active RAS:GTP complex (Chardin et al. 1993).
Where:
  p21 RAS:GDP = complex of GDP, mature p21 RAS
  mature p21 RAS = any of S-Farn-Me-PalmS KRAS4A, S-Farn-Me PalmS NRAS, S-Farn-Me-2xPalmS HRAS, S-Farn-Me KRAS4B
  S-Farn-Me-PalmS KRAS4A: with S-farnesyl-L-cysteine methyl ester at 186, S-palmitoyl-L-cysteine at 180
  S-Farn-Me PalmS NRAS: with S-farnesyl-L-cysteine methyl ester at 186, S-palmitoyl-L-cysteine at 181
  S-Farn-Me-2xPalmS HRAS: with S-farnesyl-L-cysteine methyl ester at 186, S-palmitoyl-L-cysteine at 181, S-palmitoyl-L-cysteine at 184
  S-Farn-Me KRAS4B: with S-farnesyl-L-cysteine methyl ester at 185
  p21 RAS:GTP = complex of GTP, mature p21 RAS
Evidence (PubMed): 21615729, 8493579

Participating genes (9): BDNF, GRB2, HRAS, KRAS, NRAS, NTF4, NTRK2, SHC1, SOS1